Organism: Haemophilus influenzae (strain 86-028NP)

Sub-pathway: sn-glycerol 3-phosphate from glycerol
Step 1 of 1: Glycerol kinase, gene glpK (NTHI0813), UniProt Q4QMM7, EC 2.7.1.30
  glycerol + ATP = sn-glycerol 3-phosphate + ADP + H(+) [RHEA:21644]
  Regulation: Inhibited by fructose 1,6-bisphosphate (FBP).
  Evidence for the pathway: by sequence model

Sub-pathway: glycerone phosphate from sn-glycerol 3-phosphate (anaerobic route)
Step 1 of 1: Anaerobic glycerol-3-phosphate dehydrogenase subunit B, gene glpB (NTHI0806), UniProt Q4QMN2, EC 1.1.5.3
  a quinone + sn-glycerol 3-phosphate = dihydroxyacetone phosphate + a quinol [RHEA:18977]
  Cofactors: FMN
  Function: Conversion of glycerol 3-phosphate to dihydroxyacetone. Uses fumarate or nitrate as electron acceptor.
  Evidence for the pathway: by sequence model

Pathway: glycerol degradation via glycerol kinase pathway (polyol metabolism) in Haemophilus influenzae (strain 86-028NP).
